EC 7.2.2.13: Na(+)/K(+)-exchanging ATPase

Other names: Na,K-activated ATPase; Na(+)/K(+)-ATPase; sodium/potassium-transporting ATPase; sodium pump
Class: Translocases (EC 7.-.-.-) > Catalysing the translocation of inorganic cations (EC 7.2.-.-) > Linked to the hydrolysis of a nucleoside triphosphate (EC 7.2.2.-)
Reaction catalysed:
- 2 K(+)(out) + 3 Na(+)(in) + ATP + H2O = 2 K(+)(in) + 3 Na(+)(out) + ADP + phosphate + H(+)
Rhea reactions: 2 K(+)(out) + 3 Na(+)(in) + ATP + H2O = 2 K(+)(in) + 3 Na(+)(out) + ADP + phosphate + H(+) (RHEA:18353)
Comments:
- P-type ATPase that undergoes covalent phosphorylation during the transport cycle.
- An enzyme from the plasma membrane of animal cells that catalyzes the efflux of three Na(+) and influx of two K(+) per ATP hydrolyzed.
- It is involved in generating the plasma membrane electrical potential.
- Formerly EC 3.6.1.37 and EC 3.6.3.9.
Cofactors recorded on its proteins: Mg(2+) (22)

Swiss-Prot proteins (41 in 21 organisms):
- Anguilla anguilla (European freshwater eel) (Muraena anguilla): atp1a1 (Q92030)
- Artemia franciscana (Brine shrimp) (Artemia sanfranciscana): P17326, P28774
- Bos taurus (Bovine): ATP1A1 (Q08DA1), ATP1A2 (A2VDL6)
- Canis lupus familiaris (Dog) (Canis familiaris): ATP1A1 (P50997)
- Catostomus commersonii (White sucker) (Cyprinus commersonnii): atp1a1 (P25489)
- Drosophila melanogaster (Fruit fly): Atpalpha (P13607)
- Equus caballus (Horse): ATP1A1 (P18907)
- Gallus gallus (Chicken): ATP1A1 (P09572), ATP1A2 (P24797), ATP1A3 (P24798)
- Homo sapiens (Human): ATP12A (P54707), ATP1A1 (P05023), ATP1A2 (P50993), ATP1A3 (P13637), ATP1A4 (Q13733)
- Hydra vulgaris (Hydra) (Hydra attenuata): P35317
- Mus musculus (Mouse): Atp12a (Q9Z1W8), Atp1a1 (Q8VDN2), Atp1a2 (Q6PIE5), Atp1a3 (Q6PIC6), Atp1a4 (Q9WV27)
- Oreochromis mossambicus (Mozambique tilapia) (Tilapia mossambica): atp1a1 (Q9YH26), atp1a3 (P58312)
- Oryctolagus cuniculus (Rabbit): ATP12A (Q9TV52), ATP1A1 (Q9N0Z6)
- Ovis aries (Sheep): ATP1A1 (P04074)
- Pongo abelii (Sumatran orangutan) (Pongo pygmaeus abelii): ATP1A1 (Q5RDR3), ATP1A2 (Q5RCD8)
- Rattus norvegicus (Rat): Atp12a (P54708), Atp1a1 (P06685), Atp1a2 (P06686), Atp1a3 (P06687), Atp1a4 (Q64541)
- Rhinella marina (Cane toad) (Bufo marinus): ATP1A1 (P30714)
- Sus scrofa (Pig): ATP1A1 (P05024), ATP1A2 (D2WKD8)
- Taenia solium (Pork tapeworm): Q6RWA9
- Tetronarce californica (Pacific electric ray) (Torpedo californica): P05025
- Xenopus laevis (African clawed frog): atp1a1 (Q92123)
